Data on one enzyme class from the literature (BRENDA) (part 1 of 2)
Reaction: NTP + a carboxylate + CoA = NDP + phosphate + an acyl-CoA
Substrates and products in Archaeoglobus fulgidus: ADP + phosphate + indole-3-acetyl-CoA <=> ATP + indole-3-acetate + CoA [Musfeldt 2002]; ADP + phosphate + phenylacetyl-CoA <=> ATP + phenylacetate + CoA [Musfeldt 2002]; ATP + acetate + CoA -> ADP + phosphate + acetyl-CoA (activity is 13% compared to activity with phenylacetate. At 1 mM acetyl-CoA, the enzyme activity is less than 2% of the rate obtained with phenylacetyl-CoA) [Musfeldt 2002]; ATP + acetate + CoA <=> ADP + phosphate + acetyl-CoA (GTP is as effective as ATP as a substrate) [Musfeldt 2002]; ATP + butyrate + CoA -> ADP + phosphate + butyryl-CoA (activity is 36% compared to activity with phenylacetate) [Musfeldt 2002]; ATP + butyrate + CoA <=> ADP + phosphate + butyryl-CoA (activity is 84% compared to activity with acetate) [Musfeldt 2002]; ATP + fumarate + CoA -> ADP + phosphate + fumaryl-CoA (activity is 10% compared to activity with acetate) [Musfeldt 2002]; ATP + fumarate + CoA -> ADP + phosphate + fumaryl-CoA (activity is 29% compared to activity with phenylacetate) [Musfeldt 2002]; ATP + indole-3-acetate + CoA -> ADP + phosphate + indole-3-acetyl-CoA (activity is 4% compared to activity with acetate) [Musfeldt 2002]; ATP + indole-3-acetate + CoA <=> ADP + phosphate + indole-3-acetyl-CoA (the enzyme shows the highest activity with the aryl acids, indoleacetate (100%) and phenylacetate (65%), as compared to acetate (10-13%)) [Musfeldt 2002]; ATP + isobutyrate + CoA -> ADP + phosphate + isobutyryl-CoA (activity is 31% compared to activity with phenylacetate) [Musfeldt 2002]; ATP + isobutyrate + CoA -> ADP + phosphate + isobutyryl-CoA (activity is 56% compared to activity with acetate) [Musfeldt 2002]; ATP + isovalerate + CoA -> ADP + phosphate + isovaleryl-CoA (activity is 10% compared to activity with acetate) [Musfeldt 2002]; ATP + isovalerate + CoA -> ADP + phosphate + isovaleryl-CoA (activity is 18% compared to activity with phenylacetate) [Musfeldt 2002]; ATP + phenylacetate + CoA -> ADP + phosphate + phenylacetyl-CoA (activity is 10% compared to activity with acetate) [Musfeldt 2002]; ATP + phenylacetate + CoA <=> ADP + phosphate + phenylacetyl-CoA (the enzyme shows the highest activity with the aryl acids, indoleacetate (100%) and phenylacetate (65%), as compared to acetate (10-13%). ATP (100%) is effectively replaced by GTP (70%)) [Musfeldt 2002]; ATP + propionate + CoA -> ADP + phosphate + propionyl-CoA (activity is 42% compared to activity with phenylacetate) [Musfeldt 2002]; ATP + propionate + CoA <=> ADP + phosphate + propionyl-CoA (propionate is as effective as acetate as substrate) [Musfeldt 2002]
Substrates and products in Archaeoglobus fulgidus: ATP + succinate + CoA -> ADP + phosphate + succinyl-CoA (activity is 9% compared to activity with acetate) [Musfeldt 2002]; GTP + acetate + CoA <=> GDP + phosphate + acetyl-CoA (GTP is as effective as ATP as a substrate) [Musfeldt 2002]; GTP + indole-3-acetate + CoA -> GDP + phosphate + indole-3-acetyl-CoA (ATP (100%) is effectively replaced by GTP (70%)) [Musfeldt 2002]; GTP + phenylacetate + CoA -> GDP + phosphate + phenylacetyl-CoA (ATP (100%) is effectively replaced by GTP (70%)) [Musfeldt 2002]
Metals and ions in Archaeoglobus fulgidus: Ca2+ (enzyme activity requires divalent cations. Mg2+(100%), which is the most effective, can be partially replaced by Co2+ (51%), Mn2+ (38%), and to a lesser extent (less than 20%) by Fe2+, Zn2+, Ni2+, Ca2+, and Cu2+) [Musfeldt 2002]; Co2+ (enzyme activity requires divalent cations. Mg2+(100%), which is the most effective, can be partially replaced by Co2+ (51%), Mn2+ (38%), and to a lesser extent (less than 20%) by Fe2+, Zn2+, Ni2+, Ca2+, and Cu2+) [Musfeldt 2002]; Cu2+ (activity depends on divalent cations. Mg2+which is most effective, could partially be replaced by Mn2+, Zn2+, and Cu2+ (each 30 to 40%)) [Musfeldt 2002]; Cu2+ (enzyme activity requires divalent cations. Mg2+(100%), which is the most effective, can be partially replaced by Co2+ (51%), Mn2+ (38%), and to a lesser extent (less than 20%) by Fe2+, Zn2+, Ni2+, Ca2+, and Cu2+) [Musfeldt 2002]; Fe2+ (enzyme activity requires divalent cations. Mg2+(100%), which is the most effective, can be partially replaced by Co2+ (51%), Mn2+ (38%), and to a lesser extent (less than 20%) by Fe2+, Zn2+, Ni2+, Ca2+, and Cu2+) [Musfeldt 2002]; Mg2+ (activity depends on divalent cations. Mg2+which is most effective, could partially be replaced by Mn2+, Zn2+, and Cu2+ (each 30 to 40%)) [Musfeldt 2002]; Mg2+ (enzyme activity requires divalent cations. Mg2+(100%), which is the most effective, can be partially replaced by Co2+ (51%), Mn2+ (38%), and to a lesser extent (less than 20%) by Fe2+, Zn2+, Ni2+, Ca2+, and Cu2+) [Musfeldt 2002]; Mn2+ (activity depends on divalent cations. Mg2+which is most effective, could partially be replaced by Mn2+, Zn2+, and Cu2+ (each 30 to 40%)) [Musfeldt 2002]; Mn2+ (enzyme activity requires divalent cations. Mg2+(100%), which is the most effective, can be partially replaced by Co2+ (51%), Mn2+ (38%), and to a lesser extent (less than 20%) by Fe2+, Zn2+, Ni2+, Ca2+, and Cu2+) [Musfeldt 2002]; Ni2+ (enzyme activity requires divalent cations. Mg2+(100%), which is the most effective, can be partially replaced by Co2+ (51%), Mn2+ (38%), and to a lesser extent (less than 20%) by Fe2+, Zn2+, Ni2+, Ca2+, and Cu2+) [Musfeldt 2002]; Zn2+ (activity depends on divalent cations. Mg2+which is most effective, could partially be replaced by Mn2+, Zn2+, and Cu2+ (each 30 to 40%)) [Musfeldt 2002]
KM in Archaeoglobus fulgidus: 0.007 mM for ADP (pH 8.0, 55°C) [Musfeldt 2002]; 0.01 mM for acetyl-CoA (pH 8.0, 55°C) [Musfeldt 2002]; 0.017 mM for phenylacetyl-CoA (pH 8.0, 55°C) [Musfeldt 2002]; 0.025 mM for CoA (pH 8.0, 55°C) [Musfeldt 2002]; 0.03 mM for ATP (pH 8.0, 55°C) [Musfeldt 2002]; 0.11 mM for phosphate (pH 8.0, 55°C) [Musfeldt 2002]; 0.11 mM for phenylacetate (pH 8.0, 55°C) [Musfeldt 2002]; 0.13 mM for ATP (pH 8.0, 55°C) [Musfeldt 2002]; 0.34 mM for acetate (pH 8.0, 55°C) [Musfeldt 2002]; 0.53 mM for CoA (pH 8.0, 55°C) [Musfeldt 2002]; 1.24 mM for indole-3-acetate (pH 8.0, 55°C) [Musfeldt 2002]; 2.5 mM for phenylacetate (pH 8.0, 55°C) [Musfeldt 2002]; 2.58 mM for acetate (pH 8.0, 55°C) [Musfeldt 2002]
kcat in Archaeoglobus fulgidus: 1.84 s-1 for acetate (pH 8.0, 55°C) [Musfeldt 2002]; 2.3 s-1 for phenylacetyl-CoA (pH 8.0, 55°C) [Musfeldt 2002]; 2.9 s-1 for CoA (pH 8.0, 55°C) [Musfeldt 2002]; 3 s-1 for ATP (pH 8.0, 55°C) [Musfeldt 2002]; 3 s-1 for phenylacetate (pH 8.0, 55°C) [Musfeldt 2002]; 3.45 s-1 for indole-3-acetate (pH 8.0, 55°C) [Musfeldt 2002]; 11.5 s-1 for phenylacetate (pH 8.0, 55°C) [Musfeldt 2002]; 58 s-1 for phosphate (pH 8.0, 55°C) [Musfeldt 2002]; 70 s-1 for ADP (pH 8.0, 55°C) [Musfeldt 2002]; 95 s-1 for acetyl-CoA (pH 8.0, 55°C) [Musfeldt 2002]; 110 s-1 for CoA (pH 8.0, 55°C) [Musfeldt 2002]; 138 s-1 for acetate (pH 8.0, 55°C) [Musfeldt 2002]; 150 s-1 for ATP (pH 8.0, 55°C) [Musfeldt 2002]
kcat/KM in Archaeoglobus fulgidus: 0.7 mM-1 s-1 for acetate (pH 8.0, 55°C) [Musfeldt 2002]; 1.2 mM-1 s-1 for phenylacetate (pH 8.0, 55°C) [Musfeldt 2002]; 2.7 mM-1 s-1 for indole-3-acetate (pH 8.0, 55°C) [Musfeldt 2002]; 5.4 mM-1 s-1 for CoA (pH 8.0, 55°C) [Musfeldt 2002]; 100 mM-1 s-1 for ATP (pH 8.0, 55°C) [Musfeldt 2002]; 111 mM-1 s-1 for phenylacetate (pH 8.0, 55°C) [Musfeldt 2002]; 140 mM-1 s-1 for phenylacetyl-CoA (pH 8.0, 55°C) [Musfeldt 2002]; 400 mM-1 s-1 for acetate (pH 8.0, 55°C) [Musfeldt 2002]; 520 mM-1 s-1 for phosphate (pH 8.0, 55°C) [Musfeldt 2002]; 1120 mM-1 s-1 for ATP (pH 8.0, 55°C) [Musfeldt 2002]; 4000 mM-1 s-1 for CoA (pH 8.0, 55°C) [Musfeldt 2002]; 9200 mM-1 s-1 for acetyl-CoA (pH 8.0, 55°C) [Musfeldt 2002]; 10000 mM-1 s-1 for ADP (pH 8.0, 55°C) [Musfeldt 2002]
Function in Archaeoglobus fulgidus: physiological function (the enzyme is involved in acetate formation and energy conservation) [Musfeldt 2002]
Subunits in Archaeoglobus fulgidus: homodimer (2 * 72000, SDS-PAGE) [Musfeldt 2002]; homodimer (2 * 7000, SDS-PAGE) [Musfeldt 2002]
Molecular weight in Archaeoglobus fulgidus: 7000 Da (2 * 7000, SDS-PAGE) [Musfeldt 2002]; 72000 Da (2 * 72000, SDS-PAGE) [Musfeldt 2002]; 140000 Da (gel filtration) [Musfeldt 2002]
pH optimum in Archaeoglobus fulgidus: 7 [Musfeldt 2002]; 8 (assay at) [Musfeldt 2002]
pH range in Archaeoglobus fulgidus: 6-8 (about 50% of the maximal activity is found at pH 6 and 8) [Musfeldt 2002]
Temperature optimum in Archaeoglobus fulgidus: 77 °C [Musfeldt 2002]
Temperature range in Archaeoglobus fulgidus: 60-80 °C (60°C: about 55% of maximal activity, 80°C: 80% of maximal activity) [Musfeldt 2002]
Thermal stability in Archaeoglobus fulgidus: 70 °C (5 h, about 30% loss of activity) [Musfeldt 2002]; 80 °C (150 min, about 65% loss of activity) [Musfeldt 2002]; 85 °C (30 min, about 80% loss of activity. Almost complete loss of activity after 100 min) [Musfeldt 2002]
Cloning in Archaeoglobus fulgidus: overexpressed in Escherichia coli [Musfeldt 2002]
Purification in Archaeoglobus fulgidus: recombinant enzyme [Musfeldt 2002]
Natural substrates and products in Entamoeba histolytica: ATP + acetate + CoA <=> ADP + phosphate + acetyl-CoA [Jones 2014]; GTP + acetate + CoA <=> GDP + phosphate + acetyl-CoA [Jones 2014]
Substrates and products in Entamoeba histolytica: ADP + phosphate + acetyl-CoA <=> ATP + acetate + CoA [Jones 2014]; ADP + phosphate + propionyl-CoA <=> ATP + propionate + CoA [Jones 2014]; ATP + propionate + CoA <=> ADP + phosphate + propionyl-CoA [Jones 2014]; GDP + phosphate + acetyl-CoA <=> GTP + acetate + CoA [Jones 2014]; GTP + acetate + CoA <=> GDP + phosphate + acetyl-CoA (GTP gives 57% of the activity with ATP) [Jones 2014]; ITP + acetate + CoA <=> IDP + phosphate + acetyl-CoA (ITP gives 15% of the activity with ATP) [Jones 2014]; the enzyme can utilize both ADP/ATP and GDP/GTP in the respective directions of the reaction. Less than 4% of maximal activity is observed with isobutyrate, valerate, isovalerate, hexanoate, heptanoate, octanoate, succinate, or phenylacetate as the acyl substrate. Activity observed with ATP (representing 100% activity) is nearly double that with GTP (57%) and substantially higher than the activities observed with ITP (15%), CTP (4.1%), or UTP (1.6%), no activity is observed with TTP or diphosphate. Enzymatic activity in the acetate-forming direction is determined by measuring the release of CoA with a sulfhydryl group (CoASH) from acyl-CoA by using Ellman's thiol reagent (DTNB). Production of NTB2- by CoASH cleavage of DTNB is measured spectrophotometrically at 412 nm. Activity in the acetate-forming direction is confirmed using the hexokinase/glucose-6-phosphate dehydrogenase-coupled assay. This assay couples ATP formation to the reduction of NADP+ to NADPH, which is measured spectrophotometrically at 340 nm [Jones 2014]
Cofactors in Entamoeba histolytica: ADP [Jones 2014]; ATP [Jones 2014]; GDP [Jones 2014]; GTP [Jones 2014]
Metals and ions in Entamoeba histolytica: Ca2+ (can slightly substitute for Mg2+) [Jones 2014]; Co2+ (can partially substitute for Mg2+) [Jones 2014]; Cu2+ (can slightly substitute for Mg2+) [Jones 2014]; Mg2+ (required for activity, best divalent cation) [Jones 2014]; Mn2+ (can substitute for Mg2+) [Jones 2014]; Ni2+ (can slightly substitute for Mg2+) [Jones 2014]; Zn2+ (can slightly substitute for Mg2+) [Jones 2014]
Inhibitors (-) in Entamoeba histolytica: acetyl phosphate [Jones 2014]; AMP (slight inhibition) [Jones 2014]; ATP (ATP inhibits the acetate-forming direction of the reaction, with 50% inhibitory concentration of 0.81 mM, which is in the range of its physiological concentration. Diphosphate displays mixed inhibition versus each of the three substrates, acetyl-CoA, ADP, and phosphate. No inhibition by lactate and pyruvate) [Jones 2014]; cAMP [Jones 2014]; D-fructose 1,6-bisphosphate [Jones 2014]; D-fructose 6-phosphate [Jones 2014]; D-glucose 6-phosphate [Jones 2014]; diphosphate (diphosphate inhibits the acetate-forming direction of the reaction, with 50% inhibitory concentration of 0.75 mM, which is in the range of its physiological concentration. ATP displays mixed inhibition versus each of the three substrates, acetyl-CoA, ADP, and phosphate) [Jones 2014]; glyoxylate (inhibits the activity in the acetate-forming direction) [Jones 2014]; NAD+ [Jones 2014]; NADH [Jones 2014]
IC50 in Entamoeba histolytica: 0.81 mM for ATP (pH 7.3, 37°C, acetate-forming direction) [Jones 2014]; 0.83 mM for diphosphate (pH 7.3, 37°C, acetate-forming direction) [Jones 2014]
KM in Entamoeba histolytica: Michaelis-Menten steady-state kinetic analysis, pseudo-first-order reaction kinetic determinations are performed in both directions of the reaction [Jones 2014]; 0.032 mM for propionyl-CoA (pH 7.3, 37°C, propionate-forming direction, with propionyl-CoA) [Jones 2014]; 0.04 mM for acetyl-CoA (pH 7.3, 37°C, acetate-forming direction) [Jones 2014]; 0.2 mM for CoA (pH 7.3, 37°C, acetyl-CoA-forming direction, with acetate) [Jones 2014]; 0.71 mM for ADP (pH 7.3, 37°C, propionate-forming direction, with propionyl-CoA) [Jones 2014]; 1.5 mM for phosphate (pH 7.3, 37°C, propionate-forming direction, with propionyl-CoA) [Jones 2014]; 1.6 mM for ADP (pH 7.3, 37°C, acetate-forming direction, with acetyl-CoA) [Jones 2014]; 1.6 mM for CoA (pH 7.3, 37°C, propionyl-CoA-forming direction, with propionate) [Jones 2014]; 1.8 mM for phosphate (pH 7.3, 37°C, acetate-forming direction, with acetyl-CoA) [Jones 2014]; 1.9 mM for GDP (pH 7.3, 37°C, acetate-forming direction, with acetyl-CoA) [Jones 2014]; 7.2 mM for ATP (pH 7.3, 37°C, propionyl-CoA-forming direction, with propionate) [Jones 2014]; 10 mM for GTP (pH 7.3, 37°C, acetyl-CoA-forming direction, with acetate) [Jones 2014]; 12 mM for ATP (pH 7.3, 37°C, acetyl-CoA-forming direction, with acetate) [Jones 2014]; 14 mM for acetate (pH 7.3, 37°C, acetyl-CoA-forming direction) [Jones 2014]; 29 mM for propionate (pH 7.3, 37°C, propionyl-CoA-forming direction, with propionate) [Jones 2014]
kcat in Entamoeba histolytica: 18 s-1 for phosphate (pH 7.3, 37°C, acetate-forming direction, with propionyl-CoA) [Jones 2014]; 21 s-1 for propionyl-CoA (pH 7.3, 37°C, acetate-forming direction, with propionyl-CoA) [Jones 2014]; 24 s-1 for ADP (pH 7.3, 37°C, acetate-forming direction, with propionyl-CoA) [Jones 2014]; 110 s-1 for acetyl-CoA (pH 7.3, 37°C, acetate-forming direction) [Jones 2014]; 120 s-1 for phosphate (pH 7.3, 37°C, acetate-forming direction, with acetyl-CoA) [Jones 2014]; 140 s-1 for ADP (pH 7.3, 37°C, acetate-forming direction, with acetyl-CoA) [Jones 2014]; 170 s-1 for GDP (pH 7.3, 37°C, acetate-forming direction, with acetyl-CoA) [Jones 2014]; 180 s-1 for GTP (pH 7.3, 37°C, acetyl-CoA-forming direction, with acetate) [Jones 2014]; 190 s-1 for propionate (pH 7.3, 37°C, propionyl-CoA-forming direction, with propionate) [Jones 2014]; 220 s-1 for CoA (pH 7.3, 37°C, acetyl-CoA-forming direction, with acetate) [Jones 2014]; 240 s-1 for acetate (pH 7.3, 37°C, acetyl-CoA-forming direction) [Jones 2014]; 240 s-1 for ATP (pH 7.3, 37°C, propionyl-CoA-forming direction, with propionate) [Jones 2014]; 260 s-1 for CoA (pH 7.3, 37°C, propionyl-CoA-forming direction, with propionate) [Jones 2014]; 320 s-1 for ATP (pH 7.3, 37°C, acetyl-CoA-forming direction, with acetate) [Jones 2014]
kcat/KM in Entamoeba histolytica: 6.3 mM-1 s-1 for propionate (pH 7.3, 37°C, propionyl-CoA-forming direction, with propionate) [Jones 2014]; 12 mM-1 s-1 for phosphate (pH 7.3, 37°C, acetate-forming direction, with propionyl-CoA) [Jones 2014]; 16 mM-1 s-1 for acetate (pH 7.3, 37°C, acetyl-CoA-forming direction) [Jones 2014]; 18 mM-1 s-1 for GTP (pH 7.3, 37°C, acetyl-CoA-forming direction, with acetate) [Jones 2014]; 27 mM-1 s-1 for ATP (pH 7.3, 37°C, acetyl-CoA-forming direction, with acetate) [Jones 2014]; 33 mM-1 s-1 for ATP (pH 7.3, 37°C, propionyl-CoA-forming direction, with propionate) [Jones 2014]; 34 mM-1 s-1 for ADP (pH 7.3, 37°C, acetate-forming direction, with propionyl-CoA) [Jones 2014]; 65 mM-1 s-1 for phosphate (pH 7.3, 37°C, acetate-forming direction, with acetyl-CoA) [Jones 2014]; 89 mM-1 s-1 for ADP (pH 7.3, 37°C, acetate-forming direction, with acetyl-CoA) [Jones 2014]; 90 mM-1 s-1 for GDP (pH 7.3, 37°C, acetate-forming direction, with acetyl-CoA) [Jones 2014]; 160 mM-1 s-1 for CoA (pH 7.3, 37°C, propionyl-CoA-forming direction, with propionate) [Jones 2014]; 650 mM-1 s-1 for propionyl-CoA (pH 7.3, 37°C, acetate-forming direction, with propionyl-CoA) [Jones 2014]; 1100 mM-1 s-1 for CoA (pH 7.3, 37°C, acetyl-CoA-forming direction, with acetate) [Jones 2014]; 2600 mM-1 s-1 for acetyl-CoA (pH 7.3, 37°C, acetate-forming direction) [Jones 2014]
Function in Entamoeba histolytica: physiological function (enzyme ACD is regulated through inhibition by ATP and diphosphate in the acetate-forming direction) [Jones 2014]
Source tissue in Entamoeba histolytica: trophozoite [Jones 2014]
Subunits in Entamoeba histolytica: homodimer (2 * 78999, recombinant His6-tagged enzyme, sequence calculation and SDS-PAGE) [Jones 2014]
Molecular weight in Entamoeba histolytica: 150000 Da (recombinant His6-tagged enzyme, gel filtration) [Jones 2014]
pH optimum in Entamoeba histolytica: 7.3 (assay at) [Jones 2014]
Temperature optimum in Entamoeba histolytica: 37 °C (acetate-forming assay at) [Jones 2014]; 55 °C (acetyl-CoA-forming direction) [Jones 2014]
Cloning in Entamoeba histolytica: recombinant expression of C-terminally His6-tagged enzyme in Escherichia coli strain Rosetta2(DE3)pLysS [Jones 2014]
Purification in Entamoeba histolytica: recombinant His6-tagged enzyme from Escherichia coli strain Rosetta2(DE3)pLysS by nickel affinity chromatography [Jones 2014]
Substrates and products in Thermococcus kodakarensis: ATP + 2-(4-hydroxyphenyl)acetate + CoA -> ADP + phosphate + 2-(4-hydroxyphenyl)acetyl-CoA (the enzyme accommodates a broad range of acids that correspond to those generated in the oxidative metabolism of Ala, Val, Leu, Ile, Met, Phe, and Cys) [Awano 2014]; ATP + 2-(indol-3-yl)acetate + CoA -> ADP + phosphate + 2-(indol-3-yl)acetyl-CoA (low activity. Low activity. The enzyme accommodates a broad range of acids that correspond to those generated in the oxidative metabolism of Ala, Val, Leu, Ile, Met, Phe, and Cys) [Awano 2014]; ATP + 2-methylbutyrate + CoA -> ADP + phosphate + 2-methylbutyryl-CoA (the enzyme accommodates a broad range of acids that correspond to those generated in the oxidative metabolism of Ala, Val, Leu, Ile, Met, Phe, and Cys) [Awano 2014]; ATP + 3-methylthiopropionate + CoA -> ADP + phosphate + 3-methylthiopropionyl-CoA (the enzyme accommodates a broad range of acids that correspond to those generated in the oxidative metabolism of Ala, Val, Leu, Ile, Met, Phe, and Cys) [Awano 2014]; ATP + 4-aminobutyrate + CoA -> ADP + phosphate + 4-aminobutyryl-CoA (low activity. The enzyme accommodates a broad range of acids that correspond to those generated in the oxidative metabolism of Ala, Val, Leu, Ile, Met, Phe, and Cys) [Awano 2014]; ATP + acetate + CoA -> ADP + phosphate + acetyl-CoA (the enzyme accommodates a broad range of acids that correspond to those generated in the oxidative metabolism of Ala, Val, Leu, Ile, Met, Phe, and Cys) [Awano 2014]; ATP + glycolate + CoA -> ADP + phosphate + glycolyl-CoA (low activity. The enzyme accommodates a broad range of acids that correspond to those generated in the oxidative metabolism of Ala, Val, Leu, Ile, Met, Phe, and Cys) [Awano 2014]; ATP + isobutyrate + CoA -> ADP + phosphate + isobutyryl-CoA (the enzyme accommodates a broad range of acids that correspond to those generated in the oxidative metabolism of Ala, Val, Leu, Ile, Met, Phe, and Cys) [Awano 2014]; ATP + isovalerate + CoA -> ADP + phosphate + isovaleryl-CoA (the enzyme accommodates a broad range of acids that correspond to those generated in the oxidative metabolism of Ala, Val, Leu, Ile, Met, Phe, and Cys) [Awano 2014]; ATP + lactate + CoA -> ADP + phosphate + lactoyl-CoA (low activity. The enzyme accommodates a broad range of acids that correspond to those generated in the oxidative metabolism of Ala, Val, Leu, Ile, Met, Phe, and Cys) [Awano 2014]; ATP + phenylacetate + CoA -> ADP + phosphate + phenylacetyl-CoA (the enzyme accommodates a broad range of acids that correspond to those generated in the oxidative metabolism of Ala, Val, Leu, Ile, Met, Phe, and Cys) [Awano 2014]
Substrates and products in Thermococcus kodakarensis: ATP + thioglycolate + CoA -> ADP + phosphate + thioglycolyl-CoA (the enzyme accommodates a broad range of acids that correspond to those generated in the oxidative metabolism of Ala, Val, Leu, Ile, Met, Phe, and Cys) [Awano 2014]; activity with 2-(imidazol-4-yl)acetate is less than 5% of the activity with acetate [Awano 2014]
KM in Thermococcus kodakarensis: for Isobutyrate (pH 6.5, 55°C, kinetic constant according to Adair-Pauling kinetic model: 0.132 mMs) [Awano 2014]; for thioglycolate (pH 6.5, 55°C, kinetic constant according to Adair-Pauling kinetic model: 0.322 mM) [Awano 2014]; for phenylacetate (pH 6.5, 55°C, kinetic constant according to Adair-Pauling kinetic model: 0.329 mM) [Awano 2014]; for acetate (pH 6.5, 55°C, kinetic constant according to Adair-Pauling kinetic model: 1.5 mM) [Awano 2014]; 0.0056 mM for CoA (pH 6.5, 55°C) [Awano 2014]; 0.0556 mM for ATP (pH 6.5, 55°C) [Awano 2014]
kcat in Thermococcus kodakarensis: for thioglycolate (pH 6.5, 55°C, kinetic constant according to Adair-Pauling kinetic model: 26.1/s) [Awano 2014]; for phenylacetate (pH 6.5, 55°C, kinetic constant according to Adair-Pauling kinetic model: 40.6/s) [Awano 2014]; for acetate (pH 6.5, 55°C, kinetic constant according to Adair-Pauling kinetic model: 49.3/s) [Awano 2014]; for Isobutyrate (pH 6.5, 55°C, kinetic constant according to Adair-Pauling kinetic model: 50.9/s) [Awano 2014]; 53.1 s-1 for CoA (pH 6.5, 55°C) [Awano 2014]; 53.7 s-1 for ATP (pH 6.5, 55°C) [Awano 2014]
kcat/KM in Thermococcus kodakarensis: for phenylacetate (pH 6.5, 55°C, kinetic constant according to Adair-Pauling kinetic model: 123/s*mM) [Awano 2014]; for acetate (pH 6.5, 55°C, kinetic constant according to Adair-Pauling kinetic model: 32.8/s*mM) [Awano 2014]; for Isobutyrate (pH 6.5, 55°C, kinetic constant according to Adair-Pauling kinetic model: 385/s*mM) [Awano 2014]; for thioglycolate (pH 6.5, 55°C, kinetic constant according to Adair-Pauling kinetic model: 81.0/s*mM) [Awano 2014]; 965 mM-1 s-1 for ATP (pH 6.5, 55°C) [Awano 2014]; 9490 mM-1 s-1 for CoA (pH 6.5, 55°C) [Awano 2014]
Subunits in Thermococcus kodakarensis: tetramer (2 * 51861 (TK0944) + 2 * 27148 (TK0943), calculated from sequence) [Awano 2014]
Molecular weight in Thermococcus kodakarensis: 27148 Da (2 * 51861 (TK0944) + 2 * 27148 (TK0943), calculated from sequence) [Awano 2014]; 51861 Da (2 * 51861 (TK0944) + 2 * 27148 (TK0943), calculated from sequence) [Awano 2014]
pH optimum in Thermococcus kodakarensis: 6.5 (assay at) [Awano 2014]
Temperature optimum in Thermococcus kodakarensis: 55 °C (assay at) [Awano 2014]
Thermal stability in Thermococcus kodakarensis: 80 °C (half-life of the TK2127/TK0943 protein: 380 min) [Awano 2014]; 90 °C (half-life of the TK2127/TK0943 protein: 170 min) [Awano 2014]
Cloning in Thermococcus kodakarensis: coexpression of TK0944 and TK0943 in Escherichia coli [Awano 2014]
Purification in Thermococcus kodakarensis: recombinant TK0944/TK0943 protein [Awano 2014]
Substrates and products in Methanocaldococcus jannaschii: ADP + phosphate + acetyl-CoA => ATP + acetate + CoA (the enzyme is specific for acetyl-CoA (100%) and butyryl-CoA (120%) but does not take phenylacetyl-CoA (0%). A significant rate of the reverse reaction direction, i.e., the ATP- and CoA-dependent conversion of acetate or butyrate to the corresponding CoA esters, can not be demonstrated) [Musfeldt 2002]; ADP + phosphate + butyryl-CoA -> ATP + butyrate + CoA (the enzyme is specific for acetyl-CoA (100%) and butyryl-CoA (120%) but does not take phenylacetyl-CoA (0%)) [Musfeldt 2002]
KM in Methanocaldococcus jannaschii: 0.015 mM for ADP (pH 8.0, 55°C) [Musfeldt 2002]; 0.037 mM for acetyl-CoA (pH 8.0, 55°C) [Musfeldt 2002]; 0.47 mM for phosphate (pH 8.0, 55°C) [Musfeldt 2002]
Function in Methanocaldococcus jannaschii: physiological function (the enzyme is involved in acetate formation and energy conservation) [Musfeldt 2002]
Subunits in Methanocaldococcus jannaschii: homodimer (2 * 7400, SDS-PAGE) [Musfeldt 2002]; homodimer (2 * 78172, calculated from sequence) [Musfeldt 2002]
Molecular weight in Methanocaldococcus jannaschii: 7400 Da (2 * 7400, SDS-PAGE) [Musfeldt 2002]; 78172 Da (2 * 78172, calculated from sequence) [Musfeldt 2002]; 160000 Da (gel filtration) [Musfeldt 2002]
pH optimum in Methanocaldococcus jannaschii: 8 (assay at) [Musfeldt 2002]
Temperature optimum in Methanocaldococcus jannaschii: 55 °C (assay at) [Musfeldt 2002]
Cloning in Methanocaldococcus jannaschii: overexpressed in Escherichia coli [Musfeldt 2002]
Purification in Methanocaldococcus jannaschii: recombinant enzyme [Musfeldt 2002]
Natural substrates and products in Candidatus Korarchaeum cryptofilum: ATP + acetate + CoA <=> ADP + phosphate + acetyl-CoA [Weiße 2016b]
Substrates and products in Candidatus Korarchaeum cryptofilum: to transmit an activated phosphoryl moiety from the acetyl-CoA binding site (within the alpha subunit) to the NDP-binding site (within the beta subunit), a distance of 51 A has to be bridged, binding mode of the Ac moiety within acetyl-CoA, and binding mode of Ado nucleotides within site II located in the beta subunit [Weiße 2016b]
Cofactors in Candidatus Korarchaeum cryptofilum: ATP [Weiße 2016b]
Metals and ions in Candidatus Korarchaeum cryptofilum: Mg2+ (required) [Weiße 2016b]; the metal ion is coordinated by the side chain of Asp351alpha' [Weiße 2016b]
Function in Candidatus Korarchaeum cryptofilum: evolution (the ACD enzymes are considered to be primordial enzymes of ATP synthesis in the early evolution of life. The structure reveals a unique arrangement of the ACD subunits alpha and beta within an alpha2beta2-heterotetrameric complex. This arrangement significantly differs from other members of the superfamily. Residues Ser160alpha and Asp351alpha' are highly conserved throughout the ACD superfamily) [Weiße 2016b]; physiological function (the NDP-forming acyl-CoA synthetases (ACDs) catalyze the conversion of various CoA thioesters to the corresponding acids, conserving their chemical energy in form of ATP. The ACDs are the major energy-conserving enzymes in sugar and peptide fermentation of hyperthermophilic archaea) [Weiße 2016b]
Post-translational modification in Candidatus Korarchaeum cryptofilum: phosphoprotein (phosphorylation of His254, conformation of the phosphorylated His is stabilized by ionic interaction with the side-chain carboxyl group of Glu213alpha, a hydrogen bridge provides an ideal geometry for the phosphorylation reaction by favoring the protonation state of the imidazole group. In addition, the phosphoryl moiety forms a hydrogen bond to the hydroxyl group of Ser160alpha. In the crystal structure ckcACD1-H, the phosphate moiety also interacts with a bound metal ion) [Weiße 2016b]
Subunits in Candidatus Korarchaeum cryptofilum: heterotetramer (unique arrangement of the ACD subunits alpha and beta within an alpha2beta2-heterotetrameric complex) [Weiße 2016b]; overall structure and domain arrangement of ckcACD1, overview [Weiße 2016b]
Crystal structure in Candidatus Korarchaeum cryptofilum: arrangement of the acyl-CoA synthetase subunits alpha and beta within an alpha2beta2-heterotetrameric complex significantly differs from other members of the superfamily. To transmit an activated phosphoryl moiety from the acetyl-CoA binding site (within the alpha subunit) to the NDP-binding site (within the beta subunit), a distance of 51 A has to be bridged. This transmission requires a larger rearrangement within the protein complex involving a 21-aa-long phosphohistidine-containing segment of the alpha subunit. Spatial restraints of the interaction of this segment with the beta subunit explain the necessity for a second highly conserved His residue within the beta subunit [Weiße 2016a]; purified ckcACD1 enzyme in complex with phosphorylated His254alpha and in complex with ADP or with the nonhydrolyzable ATP analogue AMPPCP, X-ray diffraction structure determination and analysis at 1.9-2.4 A resolution [Weiße 2016b]

Enzyme: EC 6.2.1.B11: carboxylic acid-CoA ligase (NDP-forming).
Class: Ligases > Forming carbon-sulfur bonds > Acid-thiol ligases
Synonyms: acetyl CoA synthetase (ADP forming), acetyl coenzyme A synthetase (ADP forming), ACSIIITk, acyl-CoA synthetase (NDP forming), ADP-forming acetyl coenzyme A synthetase, AF1211, AF1938, Kcr_0198, MJ0590, TK0944/TK0943 protein
BRENDA pathways: acetyl CoA biosynthesis
KEGG pathways: Glycolysis / Gluconeogenesis; Microbial metabolism in diverse environments; Propanoate metabolism; Pyruvate metabolism
MetaCyc pathways: acetate and ATP formation from acetyl-CoA II; methoxylated aromatic compound degradation II; pyruvate fermentation to acetate III
Protein in Archaeoglobus fulgidus: AF_1938 (O28341), AF_1211 (O29057) [Musfeldt 2002]
Names used in Archaeoglobus fulgidus: acetyl CoA synthetase (ADP forming) [Musfeldt 2002]; acetyl coenzyme A synthetase (ADP forming) [Musfeldt 2002]; ADP-forming acetyl coenzyme A synthetase [Musfeldt 2002]; AF1211 (locus name) [Musfeldt 2002]; AF1938 (locus name) [Musfeldt 2002]
Protein in Entamoeba histolytica: Q9NAT4 [Jones 2014]
Names used in Entamoeba histolytica: ACD [Jones 2014]; Acetyl-CoA synthetase (ADP-forming) [Jones 2014]; ADP-forming acetyl coenzyme A synthetase [Jones 2014]; EhACD [Jones 2014]; cf. EC 6.2.1.13 [Jones 2014]
Protein in Thermococcus kodakarensis: TK0944 (Q5JIA8), TK0943 (Q5JIA9) (Q5JIA8: alpha-subunit, Q5JIA9: beta-subunit) [Awano 2014]
Names used in Thermococcus kodakarensis: ACSIIITk [Awano 2014]; TK0944/TK0943 protein [Awano 2014]
Protein in Methanocaldococcus jannaschii: MJ0590 (Q58010) [Musfeldt 2002]
Names used in Methanocaldococcus jannaschii: acetyl CoA synthetase (ADP forming) [Musfeldt 2002]; acetyl coenzyme A synthetase (ADP forming) [Musfeldt 2002]; ADP-forming acetyl coenzyme A synthetase [Musfeldt 2002]; MJ0590 (locus name) [Musfeldt 2002]
Protein in Candidatus Korarchaeum cryptofilum: Kcr_0198 (B1L3C9) [Weiße 2016a, Weiße 2016b]
Names used in Candidatus Korarchaeum cryptofilum: acyl-CoA synthetase (NDP forming) [Weiße 2016a]; Kcr_0198 [Weiße 2016a]; ACD [Weiße 2016b]; ckcACD1 [Weiße 2016b]; NDP-forming acyl-CoA synthetase [Weiße 2016b]

References:
[Musfeldt 2002] Musfeldt, M.; Schonheit, P. Novel type of ADP-forming acetyl coenzyme A synthetase in hyperthermophilic archaea: heterologous expression and characterization of isoenzymes from the sulfate reducer Archaeoglobus fulgidus and the methanogen Methanococcus jannaschii (2002), J. Bacteriol., 184, 636-644.
[Awano 2014] Awano, T.; Wilming, A.; Tomita, H.; Yokooji, Y.; Fukui, T.; Imanaka, T.; Atomi, H. Characterization of two members among the five ADP-forming acyl coenzyme A (acyl-CoA) synthetases reveals the presence of a 2-(imidazol-4-yl)acetyl-CoA synthetase in Thermococcus kodakarensis (2014), J. Bacteriol., 196, 140-147.
[Weiße 2016a] Weiße, R.H.; Faust, A.; Schmidt, M.; Schönheit, P.; Scheidig, A.J. Structure of NDP-forming Acetyl-CoA synthetase ACD1 reveals a large rearrangement for phosphoryl transfer (2016), Proc. Natl. Acad. Sci. USA, 113, E519-E528.
[Jones 2014] Jones, C.P.; Ingram-Smith, C. Biochemical and kinetic characterization of the recombinant ADP-forming acetyl coenzyme A synthetase from the amitochondriate protozoan Entamoeba histolytica (2014), Eukaryot. Cell, 13, 1530-1537 .
[Weiße 2016b] Weiße, R.H.-J. ; Faust, A.; Schmidt, M.; Schönheit, P.; Scheidig, A.J. Structure of NDP-forming acetyl-CoA synthetase ACD1 reveals a large rearrangement for phosphoryl transfer (2016), Proc. Natl. Acad. Sci. USA, 113, E519-E528 .